MNXR197494: reaction in the MetaNetX namespace

Reaction: prebassianin A = bassianin
Not balanced or not checked.
Compounds:
- prebassianin A (MNXM1368243; seedM:cpd31998), C23H26NO4, charge -1, SMILES CCC(C)C=C(C)C=CC=CC(=O)C1=C([O-])C(CC2=CC=C(O)C=C2)NC1=O
- bassianin (MNXM1368267; seedM:cpd31491), C23H24NO5, charge -1, SMILES CCC(C)C=C(C)C=CC=CC(=O)C1=C(O)C(C2=CC=C(O)C=C2)=CN([O-])C1=O

The same reaction in each source database:
- ModelSEED rxn46446: prebassianin A = bassianin
